Human-GEM: Pool reactions (part 2 of 2)
Organism: Homo sapiens
48 reactions and 11 genes.

- 0.0005 1-acylglycerol-3P-10,13,16,19-doco + 0.0005 1-acylglycerol-3P-10,13,16-docosa + 0.0005 1-acylglycerol-3P-10-heptade + 0.0005 1-acylglycerol-3P-11,14,17-eico + 0.0005 1-acylglycerol-3P-11,14-eicosa + 0.0005 1-acylglycerol-3P-11-docose + 0.0005 1-acylglycerol-3P-11-eico + 0.0005 1-acylglycerol-3P-12,15,18,21-tetra + 0.0005 1-acylglycerol-3P-13,16,19-doco + 0.0005 1-acylglycerol-3P-13,16-docosa + 0.0005 1-acylglycerol-3P-13-docose + 0.0005 1-acylglycerol-3P-13-eicose + 0.0005 1-acylglycerol-3P-13-octade + 0.0005 1-acylglycerol-3P-15-tetra + 0.0931 1-acylglycerol-3P-4,7,10,13,16,19-doco + 0.0055 1-acylglycerol-3P-4,7,10,13,16-docosa + 0.0286 1-acylglycerol-3P-5,8,11,14,17-eico + 0.0005 1-acylglycerol-3P-5,8,11-eico + 0.0005 1-acylglycerol-3P-5-tetrade + 0.0005 1-acylglycerol-3P-6,9,12,15,18,21-tetra + 0.0005 1-acylglycerol-3P-6,9,12,15,18-tetraco + 0.0025 1-acylglycerol-3P-6,9,12,15-octa + 0.0005 1-acylglycerol-3P-6,9-octa + 0.0329 1-acylglycerol-3P-7,10,13,16,19-docosa + 0.0043 1-acylglycerol-3P-7,10,13,16-docosa + 0.0058 1-acylglycerol-3P-7-hexade + 0.0005 1-acylglycerol-3P-7-octade + 0.0005 1-acylglycerol-3P-7-tetrade + 0.0174 1-acylglycerol-3P-8,11,14,17-eico + 0.0005 1-acylglycerol-3P-8,11-eico + 0.0005 1-acylglycerol-3P-9,12,15,18,21-tetra + 0.0005 1-acylglycerol-3P-9,12,15,18-tetraco + 0.0005 1-acylglycerol-3P-9-eicose + 0.0005 1-acylglycerol-3P-9-heptade + 0.0005 1-acylglycerol-3P-9-octade + 0.0005 1-acylglycerol-3P-9-tetrade + 0.2005 1-acylglycerol-3P-arach + 0.0131 1-acylglycerol-3P-cis-vac + 0.0089 1-acylglycerol-3P-dihomo-gamma + 0.0005 1-acylglycerol-3P-docosa + 0.0005 1-acylglycerol-3P-eico + 0.0011 1-acylglycerol-3P-gamma-lin + 0.0005 1-acylglycerol-3P-heneico + 0.0005 1-acylglycerol-3P-heptade + 0.0005 1-acylglycerol-3P-hexacosa + 0.0005 1-acylglycerol-3P-hexecose + 0.0005 1-acylglycerol-3P-laur + 0.0177 1-acylglycerol-3P-lin + 0.0035 1-acylglycerol-3P-linolen + 0.0055 1-acylglycerol-3P-myrist + 0.0005 1-acylglycerol-3P-nanode + 0.0323 1-acylglycerol-3P-ol + 0.0337 1-acylglycerol-3P-palm + 0.0005 1-acylglycerol-3P-palmn + 0.0005 1-acylglycerol-3P-pentade + 0.4731 1-acylglycerol-3P-stea + 0.0005 1-acylglycerol-3P-tetraco + 0.0005 1-acylglycerol-3P-trico + 0.0005 1-acylglycerol-3P-tridec → 1-acylglycerol-3P-LD-PS pool (liver tissue) in the cytosol. 1-acylglycerol-3P-LD-PS pool (liver tissue) formation, no gene assigned. PMID 16137926.
- 0.0005 1-acylglycerol-3P-10,13,16,19-doco + 0.0005 1-acylglycerol-3P-10,13,16-docosa + 0.0005 1-acylglycerol-3P-10-heptade + 0.0005 1-acylglycerol-3P-11,14,17-eico + 0.0005 1-acylglycerol-3P-11,14-eicosa + 0.0005 1-acylglycerol-3P-11-docose + 0.0005 1-acylglycerol-3P-11-eico + 0.0005 1-acylglycerol-3P-12,15,18,21-tetra + 0.0005 1-acylglycerol-3P-13,16,19-doco + 0.0005 1-acylglycerol-3P-13,16-docosa + 0.0005 1-acylglycerol-3P-13-docose + 0.0005 1-acylglycerol-3P-13-eicose + 0.0005 1-acylglycerol-3P-13-octade + 0.0005 1-acylglycerol-3P-15-tetra + 0.0269 1-acylglycerol-3P-4,7,10,13,16,19-doco + 0.0124 1-acylglycerol-3P-4,7,10,13,16-docosa + 0.0043 1-acylglycerol-3P-5,8,11,14,17-eico + 0.0005 1-acylglycerol-3P-5,8,11-eico + 0.0005 1-acylglycerol-3P-5-tetrade + 0.0005 1-acylglycerol-3P-6,9,12,15,18,21-tetra + 0.0005 1-acylglycerol-3P-6,9,12,15,18-tetraco + 0.0027 1-acylglycerol-3P-6,9,12,15-octa + 0.0005 1-acylglycerol-3P-6,9-octa + 0.0101 1-acylglycerol-3P-7,10,13,16,19-docosa + 0.0031 1-acylglycerol-3P-7,10,13,16-docosa + 0.0053 1-acylglycerol-3P-7-hexade + 0.0005 1-acylglycerol-3P-7-octade + 0.0005 1-acylglycerol-3P-7-tetrade + 0.0179 1-acylglycerol-3P-8,11,14,17-eico + 0.0005 1-acylglycerol-3P-8,11-eico + 0.0005 1-acylglycerol-3P-9,12,15,18,21-tetra + 0.0005 1-acylglycerol-3P-9,12,15,18-tetraco + 0.0005 1-acylglycerol-3P-9-eicose + 0.0005 1-acylglycerol-3P-9-heptade + 0.0005 1-acylglycerol-3P-9-octade + 0.0005 1-acylglycerol-3P-9-tetrade + 0.2118 1-acylglycerol-3P-arach + 0.0266 1-acylglycerol-3P-cis-vac + 0.0228 1-acylglycerol-3P-dihomo-gamma + 0.0005 1-acylglycerol-3P-docosa + 0.0005 1-acylglycerol-3P-eico + 0.0012 1-acylglycerol-3P-gamma-lin + 0.0005 1-acylglycerol-3P-heneico + 0.0005 1-acylglycerol-3P-heptade + 0.0005 1-acylglycerol-3P-hexacosa + 0.0005 1-acylglycerol-3P-hexecose + 0.0005 1-acylglycerol-3P-laur + 0.0678 1-acylglycerol-3P-lin + 0.0019 1-acylglycerol-3P-linolen + 0.0056 1-acylglycerol-3P-myrist + 0.0005 1-acylglycerol-3P-nanode + 0.136 1-acylglycerol-3P-ol + 0.0678 1-acylglycerol-3P-palm + 0.0005 1-acylglycerol-3P-palmn + 0.0005 1-acylglycerol-3P-pentade + 0.3553 1-acylglycerol-3P-stea + 0.0005 1-acylglycerol-3P-tetraco + 0.0005 1-acylglycerol-3P-trico + 0.0005 1-acylglycerol-3P-tridec → 1-acylglycerol-3P-LD-PI pool (liver tissue) in the cytosol. 1-acylglycerol-3P-LD-PI pool (liver tissue) formation, no gene assigned. PMID 16137927.
- 0.002 1-acylglycerol-3P-10,13,16,19-doco + 0.002 1-acylglycerol-3P-10,13,16-docosa + 0.002 1-acylglycerol-3P-10-heptade + 0.002 1-acylglycerol-3P-11,14,17-eico + 0.002 1-acylglycerol-3P-11,14-eicosa + 0.002 1-acylglycerol-3P-11-docose + 0.002 1-acylglycerol-3P-11-eico + 0.002 1-acylglycerol-3P-12,15,18,21-tetra + 0.002 1-acylglycerol-3P-13,16,19-doco + 0.002 1-acylglycerol-3P-13,16-docosa + 0.002 1-acylglycerol-3P-13-docose + 0.002 1-acylglycerol-3P-13-eicose + 0.002 1-acylglycerol-3P-13-octade + 0.002 1-acylglycerol-3P-15-tetra + 0.003 1-acylglycerol-3P-4,7,10,13,16,19-doco + 0.002 1-acylglycerol-3P-4,7,10,13,16-docosa + 0.0068 1-acylglycerol-3P-5,8,11,14,17-eico + 0.002 1-acylglycerol-3P-5,8,11-eico + 0.002 1-acylglycerol-3P-5-tetrade + 0.002 1-acylglycerol-3P-6,9,12,15,18,21-tetra + 0.002 1-acylglycerol-3P-6,9,12,15,18-tetraco + 0.002 1-acylglycerol-3P-6,9,12,15-octa + 0.002 1-acylglycerol-3P-6,9-octa + 0.002 1-acylglycerol-3P-7,10,13,16,19-docosa + 0.002 1-acylglycerol-3P-7,10,13,16-docosa + 0.0358 1-acylglycerol-3P-7-hexade + 0.002 1-acylglycerol-3P-7-octade + 0.002 1-acylglycerol-3P-7-tetrade + 0.002 1-acylglycerol-3P-8,11,14,17-eico + 0.002 1-acylglycerol-3P-8,11-eico + 0.002 1-acylglycerol-3P-9,12,15,18,21-tetra + 0.002 1-acylglycerol-3P-9,12,15,18-tetraco + 0.002 1-acylglycerol-3P-9-eicose + 0.002 1-acylglycerol-3P-9-heptade + 0.002 1-acylglycerol-3P-9-octade + 0.002 1-acylglycerol-3P-9-tetrade + 0.0136 1-acylglycerol-3P-arach + 0.0453 1-acylglycerol-3P-cis-vac + 0.002 1-acylglycerol-3P-dihomo-gamma + 0.002 1-acylglycerol-3P-docosa + 0.002 1-acylglycerol-3P-eico + 0.002 1-acylglycerol-3P-gamma-lin + 0.002 1-acylglycerol-3P-heneico + 0.002 1-acylglycerol-3P-heptade + 0.002 1-acylglycerol-3P-hexacosa + 0.002 1-acylglycerol-3P-hexecose + 0.002 1-acylglycerol-3P-laur + 0.025 1-acylglycerol-3P-lin + 0.0075 1-acylglycerol-3P-linolen + 0.011 1-acylglycerol-3P-myrist + 0.002 1-acylglycerol-3P-nanode + 0.061 1-acylglycerol-3P-ol + 0.557 1-acylglycerol-3P-palm + 0.002 1-acylglycerol-3P-palmn + 0.002 1-acylglycerol-3P-pentade + 0.138 1-acylglycerol-3P-stea + 0.002 1-acylglycerol-3P-tetraco + 0.002 1-acylglycerol-3P-trico + 0.002 1-acylglycerol-3P-tridec → 1-acylglycerol-3P-LD-SM pool (liver tissue) in the cytosol. 1-acylglycerol-3P-LD-SM pool (liver tissue) formation, no gene assigned. PMID 16137928.
- 0.0001 1-acylglycerol-3P-10,13,16,19-doco + 0.0001 1-acylglycerol-3P-10,13,16-docosa + 0.0001 1-acylglycerol-3P-10-heptade + 0.0001 1-acylglycerol-3P-11,14,17-eico + 0.0001 1-acylglycerol-3P-11,14-eicosa + 0.0001 1-acylglycerol-3P-11-docose + 0.0001 1-acylglycerol-3P-11-eico + 0.0001 1-acylglycerol-3P-12,15,18,21-tetra + 0.0001 1-acylglycerol-3P-13,16,19-doco + 0.0001 1-acylglycerol-3P-13,16-docosa + 0.0001 1-acylglycerol-3P-13-docose + 0.0001 1-acylglycerol-3P-13-eicose + 0.0001 1-acylglycerol-3P-13-octade + 0.0001 1-acylglycerol-3P-15-tetra + 0.0081 1-acylglycerol-3P-4,7,10,13,16,19-doco + 0.0016 1-acylglycerol-3P-4,7,10,13,16-docosa + 0.0003 1-acylglycerol-3P-5,8,11,14,17-eico + 0.0001 1-acylglycerol-3P-5,8,11-eico + 0.0001 1-acylglycerol-3P-5-tetrade + 0.0001 1-acylglycerol-3P-6,9,12,15,18,21-tetra + 0.0001 1-acylglycerol-3P-6,9,12,15,18-tetraco + 0.0025 1-acylglycerol-3P-6,9,12,15-octa + 0.0001 1-acylglycerol-3P-6,9-octa + 0.0018 1-acylglycerol-3P-7,10,13,16,19-docosa + 0.0032 1-acylglycerol-3P-7,10,13,16-docosa + 0.0229 1-acylglycerol-3P-7-hexade + 0.0001 1-acylglycerol-3P-7-octade + 0.0001 1-acylglycerol-3P-7-tetrade + 0.0001 1-acylglycerol-3P-8,11,14,17-eico + 0.0001 1-acylglycerol-3P-8,11-eico + 0.0001 1-acylglycerol-3P-9,12,15,18,21-tetra + 0.0001 1-acylglycerol-3P-9,12,15,18-tetraco + 0.0001 1-acylglycerol-3P-9-eicose + 0.0001 1-acylglycerol-3P-9-heptade + 0.0001 1-acylglycerol-3P-9-octade + 0.0001 1-acylglycerol-3P-9-tetrade + 0.0521 1-acylglycerol-3P-arach + 0.0217 1-acylglycerol-3P-cis-vac + 0.0023 1-acylglycerol-3P-dihomo-gamma + 0.0001 1-acylglycerol-3P-docosa + 0.0001 1-acylglycerol-3P-eico + 0.003 1-acylglycerol-3P-gamma-lin + 0.0001 1-acylglycerol-3P-heneico + 0.0001 1-acylglycerol-3P-heptade + 0.0001 1-acylglycerol-3P-hexacosa + 0.0001 1-acylglycerol-3P-hexecose + 0.0001 1-acylglycerol-3P-laur + 0.281 1-acylglycerol-3P-lin + 0.0119 1-acylglycerol-3P-linolen + 0.0024 1-acylglycerol-3P-myrist + 0.0001 1-acylglycerol-3P-nanode + 0.4226 1-acylglycerol-3P-ol + 0.12 1-acylglycerol-3P-palm + 0.0001 1-acylglycerol-3P-palmn + 0.0001 1-acylglycerol-3P-pentade + 0.0384 1-acylglycerol-3P-stea + 0.0001 1-acylglycerol-3P-tetraco + 0.0001 1-acylglycerol-3P-trico + 0.0001 1-acylglycerol-3P-tridec → 1-acylglycerol-3P-bile-PC pool in the cytosol. 1-acylglycerol-3P-bile-PC pool formation, no gene assigned. PMID 3111757.
- acyl-CoA pool ⇌ 0.0004 (10Z)-heptadecenoyl-CoA + 0.0004 (11Z)-docosenoyl-CoA + 0.0004 (11Z)-eicosenoyl-CoA + 0.0004 (11Z,14Z)-eicosadienoyl-CoA + 0.0004 (11Z,14Z,17Z)-eicosatrienoyl-CoA + 0.0004 (13Z)-docosenoyl-CoA + 0.0004 (13Z)-eicosenoyl-CoA + 0.0004 (13Z)-octadecenoyl-CoA + 0.0004 (13Z,16Z)-docosadienoyl-CoA + 0.0004 (15Z)-tetracosenoyl-CoA + 0.0038 (4Z,7Z,10Z,13Z,16Z)-docosapentaenoyl-CoA + 0.0278 (4Z,7Z,10Z,13Z,16Z,19Z)-docosahexaenoyl-CoA + 0.0004 (5Z,8Z,11Z)-eicosatrienoyl-CoA + 0.0116 (5Z,8Z,11Z,14Z,17Z)-eicosapentaenoyl-CoA + 0.0004 (6Z,9Z)-octadecadienoyl-CoA + 0.0025 (6Z,9Z,12Z,15Z)-octadecatetraenoyl-CoA + 0.0004 (6Z,9Z,12Z,15Z,18Z)-tetracosapentaenoyl-CoA + 0.0004 (6Z,9Z,12Z,15Z,18Z,21Z)-tetracosahexaenoyl-CoA + 0.0004 (7Z)-octadecenoyl-CoA + 0.0004 (7Z)-tetradecenoyl-CoA + 0.0014 (7Z,10Z,13Z,16Z)-docosatetraenoyl-CoA + 0.0059 (7Z,10Z,13Z,16Z,19Z)-docosapentaenoyl-CoA + 0.0004 (8Z,11Z)-eicosadienoyl-CoA + 0.0115 (8Z,11Z,14Z,17Z)-eicosatetraenoyl-CoA + 0.0004 (9E)-octadecenoyl-CoA + 0.0004 (9E)-tetradecenoyl-CoA + 0.0004 (9Z,12Z,15Z,18Z)-tetracosatetraenoyl-CoA + 0.0004 (9Z,12Z,15Z,18Z,21Z)-tetracosapentaenoyl-CoA + 0.0004 10,13,16,19-docosatetraenoyl-CoA + 0.0004 10,13,16-docosatrienoyl-CoA + 0.0004 12,15,18,21-tetracosatetraenoyl-CoA + 0.0004 13,16,19-docosatrienoyl-CoA + 0.0004 5-tetradecenoyl-CoA + 0.0004 7-hexadecenoyl-CoA + 0.0004 9-eicosenoyl-CoA + 0.0004 9-heptadecenoyl-CoA + 0.1083 arachidonoyl-CoA + 0.025 cis-vaccenoyl-CoA + 0.0215 dihomo-gamma-linolenoyl-CoA + 0.0004 docosanoyl-CoA + 0.0004 eicosanoyl-CoA + 0.0029 gamma-linolenoyl-CoA + 0.0004 heneicosanoyl-CoA + 0.0004 heptadecanoyl-CoA + 0.0004 hexacosanoyl-CoA + 0.0004 hexacosenoyl-CoA + 0.0004 lauroyl-CoA + 0.0084 linolenoyl-CoA + 0.1915 linoleoyl-CoA + 0.0133 myristoyl-CoA + 0.0004 nonadecanoyl-CoA + 0.1545 oleoyl-CoA + 0.0219 palmitoleoyl-CoA + 0.222 palmitoyl-CoA + 0.0004 pentadecanoyl-CoA + 0.1498 stearoyl-CoA + 0.0004 tetracosanoyl-CoA + 0.0004 tricosanoyl-CoA + 0.0004 tridecanoyl-CoA in the cytosol. acyl-CoA pool formation and breakdown, no gene assigned.
- 0.0001 (10Z)-heptadecenoyl-CoA + 0.0001 (11Z)-docosenoyl-CoA + 0.0001 (11Z)-eicosenoyl-CoA + 0.0001 (11Z,14Z)-eicosadienoyl-CoA + 0.0001 (11Z,14Z,17Z)-eicosatrienoyl-CoA + 0.0001 (13Z)-docosenoyl-CoA + 0.0001 (13Z)-eicosenoyl-CoA + 0.0001 (13Z)-octadecenoyl-CoA + 0.0001 (13Z,16Z)-docosadienoyl-CoA + 0.0001 (15Z)-tetracosenoyl-CoA + 0.0008 (4Z,7Z,10Z,13Z,16Z)-docosapentaenoyl-CoA + 0.0268 (4Z,7Z,10Z,13Z,16Z,19Z)-docosahexaenoyl-CoA + 0.0001 (5Z,8Z,11Z)-eicosatrienoyl-CoA + 0.0068 (5Z,8Z,11Z,14Z,17Z)-eicosapentaenoyl-CoA + 0.0001 (6Z,9Z)-octadecadienoyl-CoA + 0.0024 (6Z,9Z,12Z,15Z)-octadecatetraenoyl-CoA + 0.0001 (6Z,9Z,12Z,15Z,18Z)-tetracosapentaenoyl-CoA + 0.0001 (6Z,9Z,12Z,15Z,18Z,21Z)-tetracosahexaenoyl-CoA + 0.0001 (7Z)-octadecenoyl-CoA + 0.0001 (7Z)-tetradecenoyl-CoA + 0.0008 (7Z,10Z,13Z,16Z)-docosatetraenoyl-CoA + 0.0053 (7Z,10Z,13Z,16Z,19Z)-docosapentaenoyl-CoA + 0.0001 (8Z,11Z)-eicosadienoyl-CoA + 0.0001 (8Z,11Z,14Z,17Z)-eicosatetraenoyl-CoA + 0.0001 (9E)-octadecenoyl-CoA + 0.0001 (9E)-tetradecenoyl-CoA + 0.0001 (9Z,12Z,15Z,18Z)-tetracosatetraenoyl-CoA + 0.0001 (9Z,12Z,15Z,18Z,21Z)-tetracosapentaenoyl-CoA + 0.0001 10,13,16,19-docosatetraenoyl-CoA + 0.0001 10,13,16-docosatrienoyl-CoA + 0.0001 12,15,18,21-tetracosatetraenoyl-CoA + 0.0001 13,16,19-docosatrienoyl-CoA + 0.0001 5-tetradecenoyl-CoA + 0.0288 7-hexadecenoyl-CoA + 0.0001 9-eicosenoyl-CoA + 0.0001 9-heptadecenoyl-CoA + 0.0544 arachidonoyl-CoA + 0.0241 cis-vaccenoyl-CoA + 0.0091 dihomo-gamma-linolenoyl-CoA + 0.0001 docosanoyl-CoA + 0.0001 eicosanoyl-CoA + 0.0048 gamma-linolenoyl-CoA + 0.0001 heneicosanoyl-CoA + 0.0001 heptadecanoyl-CoA + 0.0001 hexacosanoyl-CoA + 0.0001 hexacosenoyl-CoA + 0.0001 lauroyl-CoA + 0.0031 linolenoyl-CoA + 0.16 linoleoyl-CoA + 0.0174 myristoyl-CoA + 0.0001 nonadecanoyl-CoA + 0.2632 oleoyl-CoA + 0.0001 palmitoleoyl-CoA + 0.27 palmitoyl-CoA + 0.0001 pentadecanoyl-CoA + 0.118 stearoyl-CoA + 0.0001 tetracosanoyl-CoA + 0.0001 tricosanoyl-CoA + 0.0001 tridecanoyl-CoA → acyl-CoA-CL pool (liver tissue) in the cytosol. acyl-CoA-CL pool (liver tissue) formation, no gene assigned. PMID 1550861.
- 0.0001 (10Z)-heptadecenoyl-CoA + 0.0001 (11Z)-docosenoyl-CoA + 0.0001 (11Z)-eicosenoyl-CoA + 0.0001 (11Z,14Z)-eicosadienoyl-CoA + 0.0001 (11Z,14Z,17Z)-eicosatrienoyl-CoA + 0.0001 (13Z)-docosenoyl-CoA + 0.0001 (13Z)-eicosenoyl-CoA + 0.0001 (13Z)-octadecenoyl-CoA + 0.0001 (13Z,16Z)-docosadienoyl-CoA + 0.0001 (15Z)-tetracosenoyl-CoA + 0.0016 (4Z,7Z,10Z,13Z,16Z)-docosapentaenoyl-CoA + 0.0081 (4Z,7Z,10Z,13Z,16Z,19Z)-docosahexaenoyl-CoA + 0.0001 (5Z,8Z,11Z)-eicosatrienoyl-CoA + 0.0003 (5Z,8Z,11Z,14Z,17Z)-eicosapentaenoyl-CoA + 0.0001 (6Z,9Z)-octadecadienoyl-CoA + 0.0025 (6Z,9Z,12Z,15Z)-octadecatetraenoyl-CoA + 0.0001 (6Z,9Z,12Z,15Z,18Z)-tetracosapentaenoyl-CoA + 0.0001 (6Z,9Z,12Z,15Z,18Z,21Z)-tetracosahexaenoyl-CoA + 0.0001 (7Z)-octadecenoyl-CoA + 0.0001 (7Z)-tetradecenoyl-CoA + 0.0032 (7Z,10Z,13Z,16Z)-docosatetraenoyl-CoA + 0.0018 (7Z,10Z,13Z,16Z,19Z)-docosapentaenoyl-CoA + 0.0001 (8Z,11Z)-eicosadienoyl-CoA + 0.0001 (8Z,11Z,14Z,17Z)-eicosatetraenoyl-CoA + 0.0001 (9E)-octadecenoyl-CoA + 0.0001 (9E)-tetradecenoyl-CoA + 0.0001 (9Z,12Z,15Z,18Z)-tetracosatetraenoyl-CoA + 0.0001 (9Z,12Z,15Z,18Z,21Z)-tetracosapentaenoyl-CoA + 0.0001 10,13,16,19-docosatetraenoyl-CoA + 0.0001 10,13,16-docosatrienoyl-CoA + 0.0001 12,15,18,21-tetracosatetraenoyl-CoA + 0.0001 13,16,19-docosatrienoyl-CoA + 0.0001 5-tetradecenoyl-CoA + 0.0229 7-hexadecenoyl-CoA + 0.0001 9-eicosenoyl-CoA + 0.0001 9-heptadecenoyl-CoA + 0.0521 arachidonoyl-CoA + 0.0217 cis-vaccenoyl-CoA + 0.0023 dihomo-gamma-linolenoyl-CoA + 0.0001 docosanoyl-CoA + 0.0001 eicosanoyl-CoA + 0.003 gamma-linolenoyl-CoA + 0.0001 heneicosanoyl-CoA + 0.0001 heptadecanoyl-CoA + 0.0001 hexacosanoyl-CoA + 0.0001 hexacosenoyl-CoA + 0.0001 lauroyl-CoA + 0.0119 linolenoyl-CoA + 0.281 linoleoyl-CoA + 0.0024 myristoyl-CoA + 0.0001 nonadecanoyl-CoA + 0.4226 oleoyl-CoA + 0.0001 palmitoleoyl-CoA + 0.12 palmitoyl-CoA + 0.0001 pentadecanoyl-CoA + 0.0384 stearoyl-CoA + 0.0001 tetracosanoyl-CoA + 0.0001 tricosanoyl-CoA + 0.0001 tridecanoyl-CoA → acyl-CoA-LD-TG2 pool (liver tissue) in the cytosol. acyl-CoA-LD-TG2 pool (liver tissue) formation, no gene assigned. PMID 16137923.
- 0.0001 (10Z)-heptadecenoyl-CoA + 0.0001 (11Z)-docosenoyl-CoA + 0.0001 (11Z)-eicosenoyl-CoA + 0.0001 (11Z,14Z)-eicosadienoyl-CoA + 0.0001 (11Z,14Z,17Z)-eicosatrienoyl-CoA + 0.0001 (13Z)-docosenoyl-CoA + 0.0001 (13Z)-eicosenoyl-CoA + 0.0001 (13Z)-octadecenoyl-CoA + 0.0001 (13Z,16Z)-docosadienoyl-CoA + 0.0001 (15Z)-tetracosenoyl-CoA + 0.0011 (4Z,7Z,10Z,13Z,16Z)-docosapentaenoyl-CoA + 0.0221 (4Z,7Z,10Z,13Z,16Z,19Z)-docosahexaenoyl-CoA + 0.0001 (5Z,8Z,11Z)-eicosatrienoyl-CoA + 0.0035 (5Z,8Z,11Z,14Z,17Z)-eicosapentaenoyl-CoA + 0.0001 (6Z,9Z)-octadecadienoyl-CoA + 0.0026 (6Z,9Z,12Z,15Z)-octadecatetraenoyl-CoA + 0.0001 (6Z,9Z,12Z,15Z,18Z)-tetracosapentaenoyl-CoA + 0.0001 (6Z,9Z,12Z,15Z,18Z,21Z)-tetracosahexaenoyl-CoA + 0.0001 (7Z)-octadecenoyl-CoA + 0.0001 (7Z)-tetradecenoyl-CoA + 0.0022 (7Z,10Z,13Z,16Z)-docosatetraenoyl-CoA + 0.0038 (7Z,10Z,13Z,16Z,19Z)-docosapentaenoyl-CoA + 0.0001 (8Z,11Z)-eicosadienoyl-CoA + 0.0001 (8Z,11Z,14Z,17Z)-eicosatetraenoyl-CoA + 0.0001 (9E)-octadecenoyl-CoA + 0.0001 (9E)-tetradecenoyl-CoA + 0.0001 (9Z,12Z,15Z,18Z)-tetracosatetraenoyl-CoA + 0.0001 (9Z,12Z,15Z,18Z,21Z)-tetracosapentaenoyl-CoA + 0.0001 10,13,16,19-docosatetraenoyl-CoA + 0.0001 10,13,16-docosatrienoyl-CoA + 0.0001 12,15,18,21-tetracosatetraenoyl-CoA + 0.0001 13,16,19-docosatrienoyl-CoA + 0.0001 5-tetradecenoyl-CoA + 0.014 7-hexadecenoyl-CoA + 0.0001 9-eicosenoyl-CoA + 0.0001 9-heptadecenoyl-CoA + 0.0264 arachidonoyl-CoA + 0.0194 cis-vaccenoyl-CoA + 0.0141 dihomo-gamma-linolenoyl-CoA + 0.0001 docosanoyl-CoA + 0.0001 eicosanoyl-CoA + 0.0081 gamma-linolenoyl-CoA + 0.0001 heneicosanoyl-CoA + 0.0001 heptadecanoyl-CoA + 0.0001 hexacosanoyl-CoA + 0.0001 hexacosenoyl-CoA + 0.0001 lauroyl-CoA + 0.0023 linolenoyl-CoA + 0.278 linoleoyl-CoA + 0.003 myristoyl-CoA + 0.0001 nonadecanoyl-CoA + 0.4519 oleoyl-CoA + 0.0001 palmitoleoyl-CoA + 0.0849 palmitoyl-CoA + 0.0001 pentadecanoyl-CoA + 0.0584 stearoyl-CoA + 0.0001 tetracosanoyl-CoA + 0.0001 tricosanoyl-CoA + 0.0001 tridecanoyl-CoA → acyl-CoA-LD-TG3 pool (liver tissue) in the cytosol. acyl-CoA-LD-TG3 pool (liver tissue) formation, no gene assigned. PMID 16137924.
- 0.0005 (10Z)-heptadecenoyl-CoA + 0.0005 (11Z)-docosenoyl-CoA + 0.0005 (11Z)-eicosenoyl-CoA + 0.0005 (11Z,14Z)-eicosadienoyl-CoA + 0.0005 (11Z,14Z,17Z)-eicosatrienoyl-CoA + 0.0005 (13Z)-docosenoyl-CoA + 0.0005 (13Z)-eicosenoyl-CoA + 0.0005 (13Z)-octadecenoyl-CoA + 0.0005 (13Z,16Z)-docosadienoyl-CoA + 0.0005 (15Z)-tetracosenoyl-CoA + 0.0039 (4Z,7Z,10Z,13Z,16Z)-docosapentaenoyl-CoA + 0.0252 (4Z,7Z,10Z,13Z,16Z,19Z)-docosahexaenoyl-CoA + 0.0005 (5Z,8Z,11Z)-eicosatrienoyl-CoA + 0.0109 (5Z,8Z,11Z,14Z,17Z)-eicosapentaenoyl-CoA + 0.0005 (6Z,9Z)-octadecadienoyl-CoA + 0.0026 (6Z,9Z,12Z,15Z)-octadecatetraenoyl-CoA + 0.0005 (6Z,9Z,12Z,15Z,18Z)-tetracosapentaenoyl-CoA + 0.0005 (6Z,9Z,12Z,15Z,18Z,21Z)-tetracosahexaenoyl-CoA + 0.0005 (7Z)-octadecenoyl-CoA + 0.0005 (7Z)-tetradecenoyl-CoA + 0.0011 (7Z,10Z,13Z,16Z)-docosatetraenoyl-CoA + 0.0056 (7Z,10Z,13Z,16Z,19Z)-docosapentaenoyl-CoA + 0.0005 (8Z,11Z)-eicosadienoyl-CoA + 0.0178 (8Z,11Z,14Z,17Z)-eicosatetraenoyl-CoA + 0.0005 (9E)-octadecenoyl-CoA + 0.0005 (9E)-tetradecenoyl-CoA + 0.0005 (9Z,12Z,15Z,18Z)-tetracosatetraenoyl-CoA + 0.0005 (9Z,12Z,15Z,18Z,21Z)-tetracosapentaenoyl-CoA + 0.0005 10,13,16,19-docosatetraenoyl-CoA + 0.0005 10,13,16-docosatrienoyl-CoA + 0.0005 12,15,18,21-tetracosatetraenoyl-CoA + 0.0005 13,16,19-docosatrienoyl-CoA + 0.0005 5-tetradecenoyl-CoA + 0.0105 7-hexadecenoyl-CoA + 0.0005 9-eicosenoyl-CoA + 0.0005 9-heptadecenoyl-CoA + 0.0709 arachidonoyl-CoA + 0.0271 cis-vaccenoyl-CoA + 0.0228 dihomo-gamma-linolenoyl-CoA + 0.0005 docosanoyl-CoA + 0.0005 eicosanoyl-CoA + 0.0036 gamma-linolenoyl-CoA + 0.0005 heneicosanoyl-CoA + 0.0005 heptadecanoyl-CoA + 0.0005 hexacosanoyl-CoA + 0.0005 hexacosenoyl-CoA + 0.0005 lauroyl-CoA + 0.0047 linolenoyl-CoA + 0.2479 linoleoyl-CoA + 0.0054 myristoyl-CoA + 0.0005 nonadecanoyl-CoA + 0.1143 oleoyl-CoA + 0.0005 palmitoleoyl-CoA + 0.2781 palmitoyl-CoA + 0.0005 pentadecanoyl-CoA + 0.1271 stearoyl-CoA + 0.0005 tetracosanoyl-CoA + 0.0005 tricosanoyl-CoA + 0.0005 tridecanoyl-CoA → acyl-CoA-LD-PC pool (liver tissue) in the cytosol. acyl-CoA-LD-PC pool (liver tissue) formation, no gene assigned. PMID 16137925.
- 0.0005 (10Z)-heptadecenoyl-CoA + 0.0005 (11Z)-docosenoyl-CoA + 0.0005 (11Z)-eicosenoyl-CoA + 0.0005 (11Z,14Z)-eicosadienoyl-CoA + 0.0005 (11Z,14Z,17Z)-eicosatrienoyl-CoA + 0.0005 (13Z)-docosenoyl-CoA + 0.0005 (13Z)-eicosenoyl-CoA + 0.0005 (13Z)-octadecenoyl-CoA + 0.0005 (13Z,16Z)-docosadienoyl-CoA + 0.0005 (15Z)-tetracosenoyl-CoA + 0.0052 (4Z,7Z,10Z,13Z,16Z)-docosapentaenoyl-CoA + 0.0459 (4Z,7Z,10Z,13Z,16Z,19Z)-docosahexaenoyl-CoA + 0.0005 (5Z,8Z,11Z)-eicosatrienoyl-CoA + 0.0221 (5Z,8Z,11Z,14Z,17Z)-eicosapentaenoyl-CoA + 0.0005 (6Z,9Z)-octadecadienoyl-CoA + 0.0025 (6Z,9Z,12Z,15Z)-octadecatetraenoyl-CoA + 0.0005 (6Z,9Z,12Z,15Z,18Z)-tetracosapentaenoyl-CoA + 0.0005 (6Z,9Z,12Z,15Z,18Z,21Z)-tetracosahexaenoyl-CoA + 0.0005 (7Z)-octadecenoyl-CoA + 0.0005 (7Z)-tetradecenoyl-CoA + 0.0007 (7Z,10Z,13Z,16Z)-docosatetraenoyl-CoA + 0.0067 (7Z,10Z,13Z,16Z,19Z)-docosapentaenoyl-CoA + 0.0005 (8Z,11Z)-eicosadienoyl-CoA + 0.0163 (8Z,11Z,14Z,17Z)-eicosatetraenoyl-CoA + 0.0005 (9E)-octadecenoyl-CoA + 0.0005 (9E)-tetradecenoyl-CoA + 0.0005 (9Z,12Z,15Z,18Z)-tetracosatetraenoyl-CoA + 0.0005 (9Z,12Z,15Z,18Z,21Z)-tetracosapentaenoyl-CoA + 0.0005 10,13,16,19-docosatetraenoyl-CoA + 0.0005 10,13,16-docosatrienoyl-CoA + 0.0005 12,15,18,21-tetracosatetraenoyl-CoA + 0.0005 13,16,19-docosatrienoyl-CoA + 0.0005 5-tetradecenoyl-CoA + 0.0327 7-hexadecenoyl-CoA + 0.0005 9-eicosenoyl-CoA + 0.0005 9-heptadecenoyl-CoA + 0.2125 arachidonoyl-CoA + 0.0285 cis-vaccenoyl-CoA + 0.0411 dihomo-gamma-linolenoyl-CoA + 0.0005 docosanoyl-CoA + 0.0005 eicosanoyl-CoA + 0.0011 gamma-linolenoyl-CoA + 0.0005 heneicosanoyl-CoA + 0.0005 heptadecanoyl-CoA + 0.0005 hexacosanoyl-CoA + 0.0005 hexacosenoyl-CoA + 0.0005 lauroyl-CoA + 0.0166 linolenoyl-CoA + 0.1312 linoleoyl-CoA + 0.0319 myristoyl-CoA + 0.0005 nonadecanoyl-CoA + 0.0619 oleoyl-CoA + 0.0005 palmitoleoyl-CoA + 0.1243 palmitoyl-CoA + 0.0005 pentadecanoyl-CoA + 0.1983 stearoyl-CoA + 0.0005 tetracosanoyl-CoA + 0.0005 tricosanoyl-CoA + 0.0005 tridecanoyl-CoA → acyl-CoA-LD-PE pool (liver tissue) in the cytosol. acyl-CoA-LD-PE pool (liver tissue) formation, no gene assigned. PMID 16137926.
- 0.0005 (10Z)-heptadecenoyl-CoA + 0.0005 (11Z)-docosenoyl-CoA + 0.0005 (11Z)-eicosenoyl-CoA + 0.0005 (11Z,14Z)-eicosadienoyl-CoA + 0.0005 (11Z,14Z,17Z)-eicosatrienoyl-CoA + 0.0005 (13Z)-docosenoyl-CoA + 0.0005 (13Z)-eicosenoyl-CoA + 0.0005 (13Z)-octadecenoyl-CoA + 0.0005 (13Z,16Z)-docosadienoyl-CoA + 0.0005 (15Z)-tetracosenoyl-CoA + 0.0055 (4Z,7Z,10Z,13Z,16Z)-docosapentaenoyl-CoA + 0.0931 (4Z,7Z,10Z,13Z,16Z,19Z)-docosahexaenoyl-CoA + 0.0005 (5Z,8Z,11Z)-eicosatrienoyl-CoA + 0.0286 (5Z,8Z,11Z,14Z,17Z)-eicosapentaenoyl-CoA + 0.0005 (6Z,9Z)-octadecadienoyl-CoA + 0.0025 (6Z,9Z,12Z,15Z)-octadecatetraenoyl-CoA + 0.0005 (6Z,9Z,12Z,15Z,18Z)-tetracosapentaenoyl-CoA + 0.0005 (6Z,9Z,12Z,15Z,18Z,21Z)-tetracosahexaenoyl-CoA + 0.0005 (7Z)-octadecenoyl-CoA + 0.0005 (7Z)-tetradecenoyl-CoA + 0.0043 (7Z,10Z,13Z,16Z)-docosatetraenoyl-CoA + 0.0329 (7Z,10Z,13Z,16Z,19Z)-docosapentaenoyl-CoA + 0.0005 (8Z,11Z)-eicosadienoyl-CoA + 0.0174 (8Z,11Z,14Z,17Z)-eicosatetraenoyl-CoA + 0.0005 (9E)-octadecenoyl-CoA + 0.0005 (9E)-tetradecenoyl-CoA + 0.0005 (9Z,12Z,15Z,18Z)-tetracosatetraenoyl-CoA + 0.0005 (9Z,12Z,15Z,18Z,21Z)-tetracosapentaenoyl-CoA + 0.0005 10,13,16,19-docosatetraenoyl-CoA + 0.0005 10,13,16-docosatrienoyl-CoA + 0.0005 12,15,18,21-tetracosatetraenoyl-CoA + 0.0005 13,16,19-docosatrienoyl-CoA + 0.0005 5-tetradecenoyl-CoA + 0.0058 7-hexadecenoyl-CoA + 0.0005 9-eicosenoyl-CoA + 0.0005 9-heptadecenoyl-CoA + 0.2005 arachidonoyl-CoA + 0.0131 cis-vaccenoyl-CoA + 0.0089 dihomo-gamma-linolenoyl-CoA + 0.0005 docosanoyl-CoA + 0.0005 eicosanoyl-CoA + 0.0011 gamma-linolenoyl-CoA + 0.0005 heneicosanoyl-CoA + 0.0005 heptadecanoyl-CoA + 0.0005 hexacosanoyl-CoA + 0.0005 hexacosenoyl-CoA + 0.0005 lauroyl-CoA + 0.0035 linolenoyl-CoA + 0.0177 linoleoyl-CoA + 0.0055 myristoyl-CoA + 0.0005 nonadecanoyl-CoA + 0.0323 oleoyl-CoA + 0.0005 palmitoleoyl-CoA + 0.0337 palmitoyl-CoA + 0.0005 pentadecanoyl-CoA + 0.4731 stearoyl-CoA + 0.0005 tetracosanoyl-CoA + 0.0005 tricosanoyl-CoA + 0.0005 tridecanoyl-CoA → acyl-CoA-LD-PS pool (liver tissue) in the cytosol. acyl-CoA-LD-PS pool (liver tissue) formation, no gene assigned. PMID 16137927.
- 0.0005 (10Z)-heptadecenoyl-CoA + 0.0005 (11Z)-docosenoyl-CoA + 0.0005 (11Z)-eicosenoyl-CoA + 0.0005 (11Z,14Z)-eicosadienoyl-CoA + 0.0005 (11Z,14Z,17Z)-eicosatrienoyl-CoA + 0.0005 (13Z)-docosenoyl-CoA + 0.0005 (13Z)-eicosenoyl-CoA + 0.0005 (13Z)-octadecenoyl-CoA + 0.0005 (13Z,16Z)-docosadienoyl-CoA + 0.0005 (15Z)-tetracosenoyl-CoA + 0.0124 (4Z,7Z,10Z,13Z,16Z)-docosapentaenoyl-CoA + 0.0269 (4Z,7Z,10Z,13Z,16Z,19Z)-docosahexaenoyl-CoA + 0.0005 (5Z,8Z,11Z)-eicosatrienoyl-CoA + 0.0043 (5Z,8Z,11Z,14Z,17Z)-eicosapentaenoyl-CoA + 0.0005 (6Z,9Z)-octadecadienoyl-CoA + 0.0027 (6Z,9Z,12Z,15Z)-octadecatetraenoyl-CoA + 0.0005 (6Z,9Z,12Z,15Z,18Z)-tetracosapentaenoyl-CoA + 0.0005 (6Z,9Z,12Z,15Z,18Z,21Z)-tetracosahexaenoyl-CoA + 0.0005 (7Z)-octadecenoyl-CoA + 0.0005 (7Z)-tetradecenoyl-CoA + 0.0031 (7Z,10Z,13Z,16Z)-docosatetraenoyl-CoA + 0.0101 (7Z,10Z,13Z,16Z,19Z)-docosapentaenoyl-CoA + 0.0005 (8Z,11Z)-eicosadienoyl-CoA + 0.0179 (8Z,11Z,14Z,17Z)-eicosatetraenoyl-CoA + 0.0005 (9E)-octadecenoyl-CoA + 0.0005 (9E)-tetradecenoyl-CoA + 0.0005 (9Z,12Z,15Z,18Z)-tetracosatetraenoyl-CoA + 0.0005 (9Z,12Z,15Z,18Z,21Z)-tetracosapentaenoyl-CoA + 0.0005 10,13,16,19-docosatetraenoyl-CoA + 0.0005 10,13,16-docosatrienoyl-CoA + 0.0005 12,15,18,21-tetracosatetraenoyl-CoA + 0.0005 13,16,19-docosatrienoyl-CoA + 0.0005 5-tetradecenoyl-CoA + 0.0053 7-hexadecenoyl-CoA + 0.0005 9-eicosenoyl-CoA + 0.0005 9-heptadecenoyl-CoA + 0.2118 arachidonoyl-CoA + 0.0266 cis-vaccenoyl-CoA + 0.0228 dihomo-gamma-linolenoyl-CoA + 0.0005 docosanoyl-CoA + 0.0005 eicosanoyl-CoA + 0.0012 gamma-linolenoyl-CoA + 0.0005 heneicosanoyl-CoA + 0.0005 heptadecanoyl-CoA + 0.0005 hexacosanoyl-CoA + 0.0005 hexacosenoyl-CoA + 0.0005 lauroyl-CoA + 0.0019 linolenoyl-CoA + 0.0678 linoleoyl-CoA + 0.0056 myristoyl-CoA + 0.0005 nonadecanoyl-CoA + 0.136 oleoyl-CoA + 0.0005 palmitoleoyl-CoA + 0.0678 palmitoyl-CoA + 0.0005 pentadecanoyl-CoA + 0.3553 stearoyl-CoA + 0.0005 tetracosanoyl-CoA + 0.0005 tricosanoyl-CoA + 0.0005 tridecanoyl-CoA → acyl-CoA-LD-PI pool (liver tissue) in the cytosol. acyl-CoA-LD-PI pool (liver tissue) formation, no gene assigned. PMID 16137928.
- 0.002 (10Z)-heptadecenoyl-CoA + 0.002 (11Z)-docosenoyl-CoA + 0.002 (11Z)-eicosenoyl-CoA + 0.002 (11Z,14Z)-eicosadienoyl-CoA + 0.002 (11Z,14Z,17Z)-eicosatrienoyl-CoA + 0.002 (13Z)-docosenoyl-CoA + 0.002 (13Z)-eicosenoyl-CoA + 0.002 (13Z)-octadecenoyl-CoA + 0.002 (13Z,16Z)-docosadienoyl-CoA + 0.002 (15Z)-tetracosenoyl-CoA + 0.002 (4Z,7Z,10Z,13Z,16Z)-docosapentaenoyl-CoA + 0.003 (4Z,7Z,10Z,13Z,16Z,19Z)-docosahexaenoyl-CoA + 0.002 (5Z,8Z,11Z)-eicosatrienoyl-CoA + 0.0068 (5Z,8Z,11Z,14Z,17Z)-eicosapentaenoyl-CoA + 0.002 (6Z,9Z)-octadecadienoyl-CoA + 0.002 (6Z,9Z,12Z,15Z)-octadecatetraenoyl-CoA + 0.002 (6Z,9Z,12Z,15Z,18Z)-tetracosapentaenoyl-CoA + 0.002 (6Z,9Z,12Z,15Z,18Z,21Z)-tetracosahexaenoyl-CoA + 0.002 (7Z)-octadecenoyl-CoA + 0.002 (7Z)-tetradecenoyl-CoA + 0.002 (7Z,10Z,13Z,16Z)-docosatetraenoyl-CoA + 0.002 (7Z,10Z,13Z,16Z,19Z)-docosapentaenoyl-CoA + 0.002 (8Z,11Z)-eicosadienoyl-CoA + 0.002 (8Z,11Z,14Z,17Z)-eicosatetraenoyl-CoA + 0.002 (9E)-octadecenoyl-CoA + 0.002 (9E)-tetradecenoyl-CoA + 0.002 (9Z,12Z,15Z,18Z)-tetracosatetraenoyl-CoA + 0.002 (9Z,12Z,15Z,18Z,21Z)-tetracosapentaenoyl-CoA + 0.002 10,13,16,19-docosatetraenoyl-CoA + 0.002 10,13,16-docosatrienoyl-CoA + 0.002 12,15,18,21-tetracosatetraenoyl-CoA + 0.002 13,16,19-docosatrienoyl-CoA + 0.002 5-tetradecenoyl-CoA + 0.0358 7-hexadecenoyl-CoA + 0.002 9-eicosenoyl-CoA + 0.002 9-heptadecenoyl-CoA + 0.0136 arachidonoyl-CoA + 0.0453 cis-vaccenoyl-CoA + 0.002 dihomo-gamma-linolenoyl-CoA + 0.002 docosanoyl-CoA + 0.002 eicosanoyl-CoA + 0.002 gamma-linolenoyl-CoA + 0.002 heneicosanoyl-CoA + 0.002 heptadecanoyl-CoA + 0.002 hexacosanoyl-CoA + 0.002 hexacosenoyl-CoA + 0.002 lauroyl-CoA + 0.0075 linolenoyl-CoA + 0.025 linoleoyl-CoA + 0.011 myristoyl-CoA + 0.002 nonadecanoyl-CoA + 0.061 oleoyl-CoA + 0.002 palmitoleoyl-CoA + 0.557 palmitoyl-CoA + 0.002 pentadecanoyl-CoA + 0.138 stearoyl-CoA + 0.002 tetracosanoyl-CoA + 0.002 tricosanoyl-CoA + 0.002 tridecanoyl-CoA → acyl-CoA-LD-SM pool (liver tissue) in the cytosol. acyl-CoA-LD-SM pool (liver tissue) formation, no gene assigned. PMID 16137929.
- 0.0001 (10Z)-heptadecenoyl-CoA + 0.0001 (11Z)-docosenoyl-CoA + 0.0001 (11Z)-eicosenoyl-CoA + 0.0001 (11Z,14Z)-eicosadienoyl-CoA + 0.0001 (11Z,14Z,17Z)-eicosatrienoyl-CoA + 0.0001 (13Z)-docosenoyl-CoA + 0.0001 (13Z)-eicosenoyl-CoA + 0.0001 (13Z)-octadecenoyl-CoA + 0.0001 (13Z,16Z)-docosadienoyl-CoA + 0.0001 (15Z)-tetracosenoyl-CoA + 0.0016 (4Z,7Z,10Z,13Z,16Z)-docosapentaenoyl-CoA + 0.0081 (4Z,7Z,10Z,13Z,16Z,19Z)-docosahexaenoyl-CoA + 0.0001 (5Z,8Z,11Z)-eicosatrienoyl-CoA + 0.0003 (5Z,8Z,11Z,14Z,17Z)-eicosapentaenoyl-CoA + 0.0001 (6Z,9Z)-octadecadienoyl-CoA + 0.0025 (6Z,9Z,12Z,15Z)-octadecatetraenoyl-CoA + 0.0001 (6Z,9Z,12Z,15Z,18Z)-tetracosapentaenoyl-CoA + 0.0001 (6Z,9Z,12Z,15Z,18Z,21Z)-tetracosahexaenoyl-CoA + 0.0001 (7Z)-octadecenoyl-CoA + 0.0001 (7Z)-tetradecenoyl-CoA + 0.0032 (7Z,10Z,13Z,16Z)-docosatetraenoyl-CoA + 0.0018 (7Z,10Z,13Z,16Z,19Z)-docosapentaenoyl-CoA + 0.0001 (8Z,11Z)-eicosadienoyl-CoA + 0.0001 (8Z,11Z,14Z,17Z)-eicosatetraenoyl-CoA + 0.0001 (9E)-octadecenoyl-CoA + 0.0001 (9E)-tetradecenoyl-CoA + 0.0001 (9Z,12Z,15Z,18Z)-tetracosatetraenoyl-CoA + 0.0001 (9Z,12Z,15Z,18Z,21Z)-tetracosapentaenoyl-CoA + 0.0001 10,13,16,19-docosatetraenoyl-CoA + 0.0001 10,13,16-docosatrienoyl-CoA + 0.0001 12,15,18,21-tetracosatetraenoyl-CoA + 0.0001 13,16,19-docosatrienoyl-CoA + 0.0001 5-tetradecenoyl-CoA + 0.0229 7-hexadecenoyl-CoA + 0.0001 9-eicosenoyl-CoA + 0.0001 9-heptadecenoyl-CoA + 0.0521 arachidonoyl-CoA + 0.0217 cis-vaccenoyl-CoA + 0.0023 dihomo-gamma-linolenoyl-CoA + 0.0001 docosanoyl-CoA + 0.0001 eicosanoyl-CoA + 0.003 gamma-linolenoyl-CoA + 0.0001 heneicosanoyl-CoA + 0.0001 heptadecanoyl-CoA + 0.0001 hexacosanoyl-CoA + 0.0001 hexacosenoyl-CoA + 0.0001 lauroyl-CoA + 0.0119 linolenoyl-CoA + 0.281 linoleoyl-CoA + 0.0024 myristoyl-CoA + 0.0001 nonadecanoyl-CoA + 0.4226 oleoyl-CoA + 0.0001 palmitoleoyl-CoA + 0.12 palmitoyl-CoA + 0.0001 pentadecanoyl-CoA + 0.0384 stearoyl-CoA + 0.0001 tetracosanoyl-CoA + 0.0001 tricosanoyl-CoA + 0.0001 tridecanoyl-CoA → acyl-CoA-bile-PC pool in the cytosol. acyl-CoA-bile-PC pool formation, no gene assigned. PMID 3111757.
- cholesterol-ester pool ⇌ 0.0004 cholesterol-ester-10,13,16,19-docosa + 0.0004 cholesterol-ester-10,13,16-docosa + 0.0004 cholesterol-ester-10-hepta + 0.0004 cholesterol-ester-11,14,17-eico + 0.0004 cholesterol-ester-11,14-eicosa + 0.0004 cholesterol-ester-11-docose + 0.0004 cholesterol-ester-11-eico + 0.0004 cholesterol-ester-12,15,18,21-tetracosa + 0.0004 cholesterol-ester-13,16,19-doco + 0.0004 cholesterol-ester-13,16-docosa + 0.0004 cholesterol-ester-13-docose + 0.0004 cholesterol-ester-13-eicose + 0.0004 cholesterol-ester-13-octade + 0.0004 cholesterol-ester-15-tetra + 0.0278 cholesterol-ester-4,7,10,13,16,19-doco + 0.0038 cholesterol-ester-4,7,10,13,16-docosa + 0.0116 cholesteryl (5Z,8Z,11Z,14Z,17Z)-eicosapentaenoate + 0.0004 cholesterol-ester-5,8,11-eico + 0.0004 cholesterol-ester-5-tetra + 0.0004 cholesterol-ester-6,9,12,15,18,21-tetra + 0.0004 cholesterol-ester-6,9,12,15,18-tetraco + 0.0025 cholesterol-ester-6,9,12,15-octa + 0.0004 cholesterol-ester-6,9-octa + 0.0059 cholesterol-ester-7,10,13,16,19-docosa + 0.0014 cholesterol-ester-7,10,13,16-docosa + 0.0004 cholesterol-ester-7-hexa + 0.0004 cholesterol-ester-7-octade + 0.0004 cholesterol-ester-7-tetrade + 0.0115 cholesterol-ester-8,11,14,17-eico + 0.0004 cholesterol-ester-8,11-eico + 0.0004 cholesterol-ester-9,12,15,18,21-tetra + 0.0004 cholesterol-ester-9,12,15,18-tetraco + 0.0004 cholesterol-ester-9-eicose + 0.0004 cholesterol-ester-9-heptade + 0.0004 cholesterol-ester-9-octa + 0.0004 cholesterol-ester-9-tetrade + 0.1083 cholesterol-ester-arach + 0.025 cholesterol-ester-cis-vac + 0.0215 cholesterol-ester-dihomo-gamma + 0.0004 cholesterol-ester-docosa + 0.0004 cholesterol-ester-eico + 0.0029 cholesterol-ester-gamma-lin + 0.0004 cholesterol-ester-heneico + 0.0004 cholesterol-ester-hepta + 0.0004 cholesterol-ester-hexacosa + 0.0004 cholesterol-ester-hexecose + 0.0004 cholesterol-ester-laur + 0.1915 cholesterol-ester-lin + 0.0084 cholesterol-ester-linolen + 0.0133 cholesterol-ester-myrist + 0.0004 cholesterol-ester-nanode + 0.1545 cholesterol-ester-ol + 0.222 cholesterol-ester-palm + 0.0219 cholesterol-ester-palmn + 0.0004 cholesterol-ester-penta + 0.1498 cholesterol-ester-stea + 0.0004 cholesterol-ester-tetraco + 0.0004 cholesterol-ester-trico + 0.0004 cholesterol-ester-tridec in the endoplasmic reticulum. cholesterol-ester pool formation and breakdown, no gene assigned.